2-(4-nitrophenyl)-4-(4-fluorophenyl)-5-(4-pyridinyl)-1H-imidazole
Oryctolagus cuniculus, Comparative Toxicogenomics Database, MeSH C408604

Interactions in context:
- 2-(4-nitrophenyl)-4-(4-fluorophenyl)-5-(4-pyridinyl)-1H-imidazole inhibits the reaction [Calcimycin results in increased phosphorylation of and results in increased activity of MAPK14 protein] (PMID 16000378)
- 2-(4-nitrophenyl)-4-(4-fluorophenyl)-5-(4-pyridinyl)-1H-imidazole results in decreased phosphorylation of and results in decreased activity of MAPK14 protein (PMID 16000378)
